HNRNPH1: innate immunity interactions
Curated in InnateDB. Organism: Homo sapiens.

ADRB2 physically associates with HNRNPH1 (physical association). coimmunoprecipitation, epithelial cell, embryonic kidney cell line, PMID 23798571
EEB physically associates with HNRNPH1 (physical association). anti bait coimmunoprecipitation, epithelial cell, prostate gland, PMID 24457600